Organism: Homo sapiens

Complexes listed under this subunit:
HT_DM_Cluster357: CTSV, [this subunit], CTSS, CTSK, CTSF [Compleat; PMID 22036573]
[this subunit] x4 [PDB, hu.MAP2; PDB:5i4h, PDB:3bc3, PDB:3h89, PDB:8prx, PDB:4axm, PDB:7qkd, PDB:7qkc, PDB:8ahv]

Subunit: CTSL